A scenario is the conversion of a defined substrate into a defined product. Each reaction list is pooled over the scenarios named above it and their alternative paths, so a single conversion may use only some of its reactions.

Scenarios: Glycerol to GlyceroneP (4 paths); Glycerol3P to GlyceroneP (4 paths); Glycerophosphocholine to GlyceroneP and Choline (4 paths); Glycerophosphoethanolamine to GlyceroneP and Ethanolamine (4 paths)
  NADH + H2O2 + H+ => 2 H2O + NAD (EC 1.11.1.1)
  ATP + Glycerol <=> ADP + H+ + Glycerol-3-phosphate (EC 2.7.1.30)
  NAD + Glycerol-3-phosphate <=> NADH + H+ + Glycerone-phosphate (EC 1.1.1.8, 1.1.1.94)
  Glycerone-phosphate + FADH2 => FAD + Glycerol-3-phosphate (EC 1.1.5.3, 1.1.99.5)
  NADP + Glycerol-3-phosphate <=> NADPH + H+ + Glycerone-phosphate (EC 1.1.1.94)
  H2O + Glycerophosphocholine => H+ + Glycerol-3-phosphate + Choline (EC 3.1.4.2, 3.1.4.46)
  O2 + Glycerol-3-phosphate => H2O2 + Glycerone-phosphate (EC 1.1.3.21)
  NAD + Glycerol <=> NADH + H+ + Glycerone (EC 1.1.1.6)
  H2O + Glycerophosphoethanolamine => H+ + Glycerol-3-phosphate + Aminoethanol (EC 3.1.4.2, 3.1.4.46)
  HCN + H2S2O3 => H+ + Sulfite + Thiocyanate (EC 2.8.1.1)

These steps belong to the SEED subsystem Glycerol and Glycerol-3-phosphate Uptake and Utilization.